Relations of Homo sapiens PIP4K2B in HumanCyc, through Pathway Commons
These relations were computed from reaction records, so a cited paper may support only one of the underlying steps.

PIP4K2B catalyses a step that follows the step catalysed by TPTE2 [PMID 7556092, 9211928, 9367831, 10231032, 10358929, 11493657].